Data on one enzyme class from the literature (BRENDA)
Reaction: D-tagaturonate = D-fructuronate

Rodionova, I.A.; Scott, D.A.; Grishin, N.V.; Osterman, A.L.; Rodionov, D.A. Tagaturonate-fructuronate epimerase UxaE, a novel enzyme in the hexuronate catabolic network in Thermotoga maritima (2012), Environ. Microbiol., 14, 2920-2934.
Organisms: Thermotoga maritima
Substrates and products: D-fructuronate <=> D-tagaturonate; D-tagaturonate <=> D-fructuronate; residue Asp161 likely interacts with the C3 hydroxyl group of D-TagA and deprotonates it. A divalent cation (likely Zn2+) chelated by His162 and possibly interacts with the C5 keto and C4 hydroxyl groups of D-TagA, thereby contributing to the cleavage of the adjacent C3-C4 bond. A carboxyl group of Glu266 then may promote the rotation and reprotonation of the C3 aldehyde group in the intermediate and the restoration of the broken C3-C4 bond to form D-FruA
KM: 0.68 mM for D-fructuronate (pH 8.5, 22°C)
kcat: 6.5 s-1 for D-fructuronate (pH 8.5, 22°C)
kcat/KM: 9.1 mM-1 s-1 for D-fructuronate (pH 8.5, 22°C)
Function: physiological function (expression of UxaE complements the Escherichia coli uxaB knockout mutant strain and restores growth on galacturonate. An inferred galacturonate to mannonate catabolic pathway in Thermotoga maritima can be reconstituted in vitro using a mixture of recombinant purified enzymes UxaE, UxaC and UxuB)
Temperature optimum: 60 °C
Temperature range: 90 °C (40% of maximum activity)

Enzyme: EC 5.1.2.7: tagaturonate epimerase.
Class: Isomerases > Racemases and epimerases > Acting on hydroxy acids and derivatives
Synonyms: fructuronate epimerase, tagaturonate/fructuronate epimerase, Tm0440, UxaE
MetaCyc pathways: myo-inositol degradation II; pectin degradation II
Rodionova 2012, Protein: uxaE (Q9WYS1)
Rodionova 2012, Names used: Tm0440; UxaE